Ponce-de-Léon2013 - Genome scale metabolic model for Blattabacterium cuenoti (iMP240) (BioModels MODEL1311070000): Pentose Phosphate Pathway
Organism: Blattabacterium cuenoti
5 reactions and 5 genes.

- alpha-D-Ribose 5-phosphate_C5H9O8P <=> D-Ribulose 5-phosphate_C5H9O8P in the cytosol. ribose-5-phosphate isomerase (EC 5.3.1.6), encoded by BLBBGE_295.
- D-Ribulose 5-phosphate_C5H9O8P <=> D-Xylulose 5-phosphate_C5H9O8P in the cytosol. ribulose 5-phosphate 3-epimerase (EC 5.1.3.1), encoded by BLBBGE_347.
- alpha-D-Ribose 5-phosphate_C5H9O8P + D-Xylulose 5-phosphate_C5H9O8P <=> Glyceraldehyde 3-phosphate_C3H5O6P + Sedoheptulose 7-phosphate_C7H13O10P in the cytosol. transketolase (EC 2.2.1.1), encoded by BLBBGE_403 and BLBBGE_404.
- Glyceraldehyde 3-phosphate_C3H5O6P + Sedoheptulose 7-phosphate_C7H13O10P <=> D-Erythrose 4-phosphate_C4H7O7P + D-Fructose 6-phosphate_C6H11O9P in the cytosol. transaldolase (EC 2.2.1.2), encoded by BLBBGE_213.
- D-Erythrose 4-phosphate_C4H7O7P + D-Xylulose 5-phosphate_C5H9O8P <=> D-Fructose 6-phosphate_C6H11O9P + Glyceraldehyde 3-phosphate_C3H5O6P in the cytosol. transketolase (EC 2.2.1.1), encoded by BLBBGE_403 and BLBBGE_404.

Genes: BLBBGE_347, BLBBGE_295, BLBBGE_213, BLBBGE_403, BLBBGE_404